Olfr1381 (MGI:MGI:3031215)
GO-CAM causal activity model. Organism: Mus musculus.

Annotated activities:
- Or2y11 acts causally upstream of or within sensory perception of smell [sequence alignment: PMID 14611657]
- Or2y11 acts causally upstream of or within G protein-coupled receptor signaling pathway [sequence alignment: PMID 14611657]
- Or2y11 has olfactory receptor activity [sequence alignment: PMID 14611657]
Other statements:
- Or2y11 (located in membrane) [sequence alignment: PMID 14611657]